Decreased, oxygen binding capacity by hemocyanin leads to Increase, hemocyanin mRNA
Key event relationship 2803, AOP-Wiki
Upstream event: Decreased, oxygen binding capacity by hemocyanin
Downstream event: Increase, hemocyanin mRNA

Part of:
- Energy deposition from internalized Ra-226 decay lower oxygen binding capacity of hemocyanin (AOP 473)